ModelSEED model template for mycobacteria. Each reaction is followed by the functional roles that bring it into a model.

H2O + NAD + D-Erythrose4-phosphate => NADH + 2 H+ + 4-Phosphoerythronate (rxn01331; conditional)
  requires: NAD-dependent glyceraldehyde-3-phosphate dehydrogenase (EC 1.2.1.12) OR D-erythrose-4-phosphate dehydrogenase (EC 1.2.1.72)
NAD + 4-Phosphoerythronate <=> NADH + H+ + 2-Oxo-3-hydroxy-4-phosphobutanoate (rxn02939; conditional)
  requires: Erythronate-4-phosphate dehydrogenase (EC 1.1.1.290) OR 4-phosphoerythronate dehydrogenase (EC 1.1.1.290)
2-Oxoglutarate + 4-(Phosphonooxy)-threonine <=> L-Glutamate + 2-Oxo-3-hydroxy-4-phosphobutanoate (rxn03445; conditional)
  requires: Phosphoserine aminotransferase (EC 2.6.1.52)
Pyridoxal phosphate + L-Glutamate => L-Glutamine + Glyceraldehyde3-phosphate + D-Ribulose5-phosphate (rxn15678; gapfilling)
L-Glutamine + Glyceraldehyde3-phosphate + D-Ribulose5-phosphate => 3 H2O + Phosphate + Pyridoxal phosphate + L-Glutamate + H+ (rxn05144; conditional)
  requires: Pyridoxine biosynthesis glutamine amidotransferase, glutaminase subunit (EC 2.4.2.-) OR Pyridoxine biosynthesis glutamine amidotransferase, synthase subunit (EC 2.4.2.-)
H2O + Pyridoxal phosphate => Phosphate + Pyridoxal (rxn00123; conditional)
ATP + Pyridoxal <=> ADP + Pyridoxal phosphate + H+ (rxn00124; conditional)
  requires: Pyridoxal kinase (EC 2.7.1.35)
Pyruvate + Pyridoxamine phosphate <=> Pyridoxal phosphate + D-Alanine (rxn00848; conditional)
2-Oxoglutarate + Pyridoxamine phosphate <=> Pyridoxal phosphate + D-Glutamate (rxn01154; conditional)
2-Oxoglutarate + PM <=> D-Glutamate + Pyridoxal (rxn04071; conditional)
NAD + Pyridoxal <=> NADH + H+ + 4-Pyridoxolactone (rxn01248; conditional)
  requires: pyridoxal 4-dehydrogenase (EC 1.1.1.107)
H2O + 4-Pyridoxolactone <=> H+ + 4-Pyridoxate (rxn02145; conditional)
NAD + 4-Pyridoxate <=> NADH + H+ + 5-Formyl-3-hydroxy-2-methylpyridine-4-carboxylate (rxn11565; gapfilling)
H+ + 3-Hydroxy-2-methylpyridine-4,5-dicarboxylate <=> CO2 + 3-Hydroxy-2-methylpyridine-5-carboxylate (rxn02477; conditional)
NADH + O2 + 3-Hydroxy-2-methylpyridine-5-carboxylate <=> NAD + 2-(Acetamidomethylene)succinate (rxn02427; conditional)
  requires: 3-hydroxy-2-methylpyridinecarboxylate dioxygenase (EC 1.14.12.4)
2 H2O + H+ + 2-(Acetamidomethylene)succinate => CO2 + NH3 + Acetate + 4-Oxobutanoate (rxn01205; conditional)
  requires: 2-(acetamidomethylene)succinate hydrolase (EC 3.5.1.29)
H+ + 5-Pyridoxate <=> H2O + 5-Pyridoxolactone (rxn03149; gapfilling)
NADPH + O2 + 5-Pyridoxate <=> NADP + 2-(Acetamidomethylene)-3-(hydroxymethyl)succinate (rxn03139; conditional)
2 H2O + H+ + 2-(Acetamidomethylene)-3-(hydroxymethyl)succinate <=> CO2 + NH3 + Acetate + 2-(Hydroxymethyl)-4-oxobutanoate (rxn03048; conditional)
H2O + 4-(Phosphonooxy)-threonine => Phosphate + 4-Hydroxy-L-threonine (rxn03446; conditional)
  requires: Threonine synthase (EC 4.2.3.1)
NAD + 4-(Phosphonooxy)-threonine <=> NADH + H+ + 2-Amino-3-oxo-4-phosphonooxybutyrate (rxn03951; conditional)
  requires: 4-hydroxythreonine-4-phosphate dehydrogenase (EC 1.1.1.262)
H+ + 2-Amino-3-oxo-4-phosphonooxybutyrate => CO2 + 3-Amino-2-oxopropyl phosphate (rxn05116; conditional)
1-deoxy-D-xylulose5-phosphate + 3-Amino-2-oxopropyl phosphate => 2 H2O + Phosphate + H+ + Pyridoxine phosphate (rxn04070; conditional)
  requires: Pyridoxine 5'-phosphate synthase (EC 2.6.99.2)
O2 + Pyridoxine phosphate => Pyridoxal phosphate + H2O2 (rxn00209; conditional)
  requires: Pyridoxamine 5'-phosphate oxidase (EC 1.4.3.5) OR pyridoxal 5'-phosphate synthase (EC 1.4.3.5)
H2O + O2 + Pyridoxamine phosphate => NH3 + Pyridoxal phosphate + H2O2 (rxn00208; conditional)
  requires: Pyridoxamine 5'-phosphate oxidase (EC 1.4.3.5) OR pyridoxal 5'-phosphate synthase (EC 1.4.3.5)
NADP + Pyridoxol <=> NADPH + H+ + Pyridoxal (rxn01249; conditional)
  requires: pyridoxine 4-dehydrogenase (EC 1.1.1.65)
H2O + O2 + Pyridoxal <=> H2O2 + H+ + 4-Pyridoxate (rxn11559; conditional)
  requires: aldehyde oxidase (EC 1.2.3.1)
H2O + O2 + PM <=> NH3 + H2O2 + Pyridoxal (rxn01251; conditional)
  requires: pyridoxal 5'-phosphate synthase (EC 1.4.3.5)
Pyruvate + PM <=> L-Alanine + Pyridoxal (rxn01253; conditional)
Oxaloacetate + PM <=> L-Aspartate + Pyridoxal (rxn01254; conditional)
O2 + Pyridoxol => H2O2 + Pyridoxal (rxn01252; conditional)
  requires: Pyridoxine 4-oxidase (EC 1.1.3.12) OR pyridoxine 4-oxidase (EC 1.1.3.12) OR pyridoxal 5'-phosphate synthase (EC 1.4.3.5)
ATP + Pyridoxol <=> ADP + H+ + Pyridoxine phosphate (rxn01396; conditional)
  requires: Pyridoxal kinase (EC 2.7.1.35)
H2O + Pyridoxine phosphate => Phosphate + Pyridoxol (rxn01398; conditional)
O2 + Pyridoxol <=> H2O2 + Isopyridoxal (rxn01397; conditional)
  requires: pyridoxine 5-dehydrogenase (EC 1.1.99.9)
ATP + PM <=> ADP + H+ + Pyridoxamine phosphate (rxn01807; conditional)
  requires: Pyridoxal kinase (EC 2.7.1.35)
Phosphate + PM <=> H2O + Pyridoxamine phosphate (rxn01808; conditional)
NADPH + O2 + 3-Hydroxy-2-methylpyridine-5-carboxylate <=> NADP + 2-(Acetamidomethylene)succinate (rxn02428; conditional)
  requires: 3-hydroxy-2-methylpyridinecarboxylate dioxygenase (EC 1.14.12.4)
Pyridoxol => L-Alanine + 2-Oxobutyrate + Glycolaldehyde (rxn15553; gapfilling)
Pyridoxol => 2-Oxobutyrate + D-Alanine + Glycolaldehyde (rxn15554; gapfilling)

Name of this pathway: Vitamin B6 metabolism